EC 5.3.1.5: xylose isomerase (BRENDA) (part 4 of 5)
Reaction: D-xylopyranose = D-xylulose

Karhumaa, K.; Sanchez, R.G.; Hahn-Hagerdal, B.; Gorwa-Grauslund, M. Comparison of the xylose reductase-xylitol dehydrogenase and the xylose isomerase pathways for xylose fermentation by recombinant Saccharomyces cerevisiae (2007), Microb. Cell Fact., 6, 5-15.
Organisms: Piromyces sp.
Specific activity: measurement of the consumption of xylose, mannose and glucose; measurement of the production of ethanol, glycerol and xylitol; 0.82 µmol/min/mg (+/-0.01, recombinant Saccharomyces cerevisiae strain TMB 3066)
Cloning: xylose isomerase gene (Piromyces sp.) is overexpressed in Saccharomyces cerevisiae strain TMB3044 resulting in strain TMB 3066
Application: energy production (genetic engineering of Saccharomyces cerevisiae in order to increase ethanol production by fermentation of D-xylose)
Names used: xylose isomerase

Katz, A.K.; Li, X.; Carrell, H.L.; Hanson, B.L.; Langan, P.; Coates, L.; Schoenborn, B.P.; Glusker, J.P.; Bunick, G.J. Locating active-site hydrogen atoms in D-xylose isomerase: time-of-flight neutron diffraction (2006), Proc. Natl. Acad. Sci. USA, 103, 8342-8347.
Organisms: Streptomyces rubiginosus
Protein: xylA (P24300)
Natural substrates and products: D-Xylose <=> D-Xylulose
Substrates and products: D-Glucose <=> D-Fructose
Crystal structure: time-of-flight neutron diffraction at 1.8 A resolution, metal-free enzyme - emphasis on the active site of xylose isomerase, especially of protonation states of His, Lys and H2O
Purification: from a stock solution of a food grade product, 2 counterdiffusion dialysis devices: diffusion-controlled apparatus for microgravity and counterdiffusion cell, growth of crystals approx. 3 months
Names used: D-xylose isomerase

Meijnen, J.P.; de Winde, J.H.; Ruijssenaars, H.J. Engineering Pseudomonas putida S12 for efficient utilization of D-xylose and L-arabinose (2008), Appl. Environ. Microbiol., 74, 5031-5037.
Organisms: Escherichia coli
Natural substrates and products: D-Xylose -> D-Xylulose; L-arabinose -> L-ribulose
Metals and ions: Mg2+ (included in assay medium)
Specific activity: 0.034 µmol/min/mg (Pseudomonas putida S12 strain xylAB containing xylose isomerase and xylulokinase gene from Escherichia coli)
Source tissue: cell culture (Pseudomonas strain S12 containing xylose isomerase gene and xylulokinase gene from Escherichia coli strain DH5 alpha)
pH optimum: 7.5 (assay at)
Temperature optimum: 30 °C (assay at)
Cloning: cloning and functional expression of enzymes from Escherichia coli in Pseudomonas putida; expression in Pseudomonas putida S12
Application: biotechnology (putative use of lignocellulosic biomass as feedstock for the chemical industry); synthesis (expression of Escherichia coli xylose isomerase and xylulokinase in Pseudomonas putida S12 for efficient utilization of D-xylose and L-arabinose. After laboratory evolution of strains by repeated transfer to fresh minimal medium with xylose, a strain that efficiently utilizes xylose at a considerably improved growth rate can be obtained. The high yield can be attributed in part to glucose dehydrogenase inactivity, whereas the improved growth rate may be connected to alterations in the primary metabolism. The evolved D-xylose-utilizing strain metabolizes L-arabinose as efficiently as D-xylose, while its ability to utilize glucose is not affected)
Names used: xylose isomerase

Madhavan, A.; Tamalampudi, S.; Srivastava, A.; Fukuda, H.; Bisaria, V.S.; Kondo, A. Alcoholic fermentation of xylose and mixed sugars using recombinant Saccharomyces cerevisiae engineered for xylose utilization (2009), Appl. Microbiol. Biotechnol., 82, 1037-1047.
Organisms: Orpinomyces sp.
Protein: B7SLY1
Cloning: expression in Saccharomyces cerevisiae
Application: synthesis (alcohol fermentation of xylose and mixed sugars by Saccharomyces cerevisiae constitutively overexpressing of the Orpinomyces sp. xylose isomerase, the Saccharomyces cerevisiae xylulokinase, and the Pichia stipitis SUT1 sugar transporter genes. A strain adapted for enhanced growth on xylose by serial transfer in xylose-containing minimal medium under aerobic conditions can ferment 20 g per l of xylose to ethanol with a yield of 0.37 g per g and production rate of 0.026 g per l and h. Raising the fermentation temperature from 30°C to 35°C results in a substantial increase in the ethanol yield and production as well as a significant reduction in the xylitol yield. Ethanol production from xylose and a mixture of glucose and xylose is achieved in complex medium containing yeast extract, peptone, and borate with a considerably high yield of 0.48 g per g)

Madhavan, A.; Tamalampudi, S.; Ushida, K.; Kanai, D.; Katahira, S.; Srivastava, A.; Fukuda, H.; Bisaria, V.S.; Kondo, A. Xylose isomerase from polycentric fungus Orpinomyces: gene sequencing, cloning, and expression in Saccharomyces cerevisiae for bioconversion of xylose to ethanol (2008), Appl. Microbiol. Biotechnol., 82, 1067-78.
Organisms: Orpinomyces sp.
Protein: B7SLY1
Subunits: dimer (2 * 49000, SDS-PAGE)
Molecular weight: 49000 Da (2 * 49000, SDS-PAGE); 108000 Da (PAGE)
pH optimum: 7.5
pH range: 8 (42% residual activity); 9 (complete loss of activity)
Temperature optimum: 37 °C

Kovalevsky, A.Y.; Katz, A.K.; Carrell, H.L.; Hanson, L.; Mustyakimov, M.; Fisher, S.Z.; Coates, L.; Schoenborn, B.P.; Bunick, G.J.; Glusker, J.P.; Langan, P. Hydrogen location in stages of an enzyme-catalyzed reaction: time-of-flight neutron structure of D-xylose isomerase with bound D-xylulose (2008), Biochemistry, 47, 7595-7597.
Organisms: Streptomyces rubiginosus
Protein: xylA (P24300)
Crystal structure: analysis of the location of hydrogen atoms by time-of-flight neutron Laue technique. The neutron structure of crystalline XI with bound product, D-xylulose, shows, that O5 of D-xylulose is not protonated but is hydrogen-bonded to doubly protonated His54. Also, Lys289, which is neutral in native XI, is protonated, while the catalytic water in native XI has become activated to a hydroxyl anion which is in the proximity of C1 and C2, the molecular site of isomerization of xylose

Ravikumar, S.; Srikumar, K. Xerophytic Cereus pterogonus xylose isomerase is a thermostable enzyme (2008), Chem. Nat. Compd., 44, 213-215.
Organisms: Deamia testudo
Substrates and products: D-Glucose -> D-Fructose; D-Xylose -> D-Xylulose
Specific activity: 204 µmol/min/mg (pH 7.5, 70°C)
Subunits: x * 66000, SDS-PAGE
Molecular weight: 66000 Da (x * 66000, SDS-PAGE)
pH optimum: 7
Temperature optimum: 60 °C (and 80°C); 80 °C (and 60°C)
pH stability: stable in acidic as well as basic pH in presence of divalent kations Mn2+, Co2+, and Mg2+

Malek, K.; Coppens, M.O. Molecular simulations of solute transport in xylose isomerase crystals (2008), J. Phys. Chem. B, 112, 1549-1554.
Organisms: Streptomyces rubiginosus
Protein: xylA (P24300)
Crystal structure: study on the dynamics of solute transport in orthorhombic D-xylose isomerase crystals by means of Brownian dynamics and molecular dynamics simulations and investigation of the diffusion of S-phenylglycine molecules inside XI crystals. The S-phenylglycine molecules mostly interact with residues His54, Asp287, and Lys183. In general, the diffusivities of solute species are found to be 1 to 2 orders of magnitude lower than those of the corresponding free molecules in water

Sapunova, L.I.; Tamkovich, I.O.; Lobanok, A.G. Catabolite repression of xylose isomerase synthesis in Arthrobacter ureafaciens (2008), Microbiology, 77, 268-274.
Organisms: Paenarthrobacter ureafaciens
Protein: induced by presence of xylose and xylite. The synthesis of enzyme is controlled by catabolite repression occuring at the transcriptional level and mediated by cyclic 3',5'-AMP

Ding, M.; Teng, Y.; Yin, Q.; Chen, W.; Zhao, F. Identification, expression, and characterization of the highly conserved D-xylose isomerase in animals (2009), Acta Biochim. Biophys. Sin., 41, 116-122.
Organisms: Ciona intestinalis
Natural substrates and products: D-Xylose -> D-Xylulose (product: D-xylulose is an important intermediate in pentose metabolism)
Substrates and products: D-Xylose -> D-Xylulose
Metals and ions: Mg2+ (stabilzes the enzyme)
Specific activity: 2.2 µmol/min/mg (purified recombinant enzyme)
pH optimum: 7
pH range: 2-11 (pH profile, overview)
Temperature optimum: 75 °C
Temperature range: 25-85 °C (temperature profile, overview)
Cloning: phylogenetic analysis, enzyme expression in Escherichia coli strain BL21(DE3)
Purification: recombinant enzyme from Escherichia coli strain BL21(DE3)
Names used: D-xylose isomerase

Brat, D.; Boles, E.; Wiedemann, B. Functional expression of a bacterial xylose isomerase in Saccharomyces cerevisiae (2009), Appl. Environ. Microbiol., 75, 2304-2311.
Organisms: Lachnoclostridium phytofermentans, Piromyces sp.
Natural substrates and products: D-Xylose -> D-Xylulose [Piromyces sp., Lachnoclostridium phytofermentans]
Metals and ions: Mg2+ (required) [Piromyces sp., Lachnoclostridium phytofermentans]
Inhibitors (-): xylitol [Lachnoclostridium phytofermentans, Piromyces sp.]
KM: 49.9 mM for D-xylose (pH 7.5, recombinant enzyme) [Piromyces sp.]; 61.9 mM for D-xylose (pH 7.5, native enzyme) [Lachnoclostridium phytofermentans]; 66 mM for D-xylose (pH 7.5, recombinant enzyme) [Lachnoclostridium phytofermentans]
Specific activity: 0.0076 µmol/min/mg (native enzyme in cell extract) [Lachnoclostridium phytofermentans]; 0.0344 µmol/min/mg (recombinant enzyme in yeast cell extract) [Lachnoclostridium phytofermentans]
pH optimum: 7.5 (assay at) [Piromyces sp., Lachnoclostridium phytofermentans]
Cloning: phylogenetic analysis and enzyme sequence comparisons, functional expression of codon-optimized enzyme in Saccharomyces cerevisiae confers on the yeast cells the ability to metabolize D-xylose and to use it as the sole carbon and energy source. The recombinant enzyme shows reduced sensitivity to inhibition by xylitol [Piromyces sp., Lachnoclostridium phytofermentans]

Lopes, M.S.; Gomez, J.G.; Silva, L.F. Cloning and overexpression of the xylose isomerase gene from Burkholderia sacchari and production of polyhydroxybutyrate from xylose (2009), Can. J. Microbiol., 55, 1012-1015.
Organisms: Paraburkholderia sacchari, Paraburkholderia sacchari IPT101
Protein: B6VCW7 (gene xylA) [Paraburkholderia sacchari, Paraburkholderia sacchari IPT101]
Specific activity: 1.46 µmol/min/mg (wild-type strain) [Paraburkholderia sacchari]; 2.44 µmol/min/mg (recombinant overexpressing mutant strain) [Paraburkholderia sacchari]
Variants: overexpression of the polyhydroxybutyrate producing enzyme in an enzyme-deficient knockout strain of Burkholderia sacchari restoring the ability of the cells to produce polyhydroxybutyrate, overview. Expression in a wild-type strain does not lead to increased polyhydroxybutyrate repoduction and cell growth, overview [Paraburkholderia sacchari]
Cloning: gene xylA, expression of the polyhydroxybutyrate producing enzyme in an enzyme-deficient knockout strain of Burkholderia sacchari restoring the ability of the cells to produce polyhydroxybutyrate and increasing cell growth, overview [Paraburkholderia sacchari]

Xu, W.; Yan, M.; Xu, L.; Ding, L.; Ouyang, P. Engineering the activity of thermophilic xylose isomerase by site-directed mutation at subunit interfaces (2009), Enzyme Microb. Technol., 44, 77-83.
Organisms: Thermus thermophilus
Protein: xylA (P26997)
Natural substrates and products: D-Xylose -> D-Xylulose
KM: 11.7 mM for D-xylose (pH 7.0, 60°C, mutant N91D/D375G); 11.8 mM for D-xylose (pH 7.0, 60°C, mutant N91D/K355A); 15.2 mM for D-xylose (pH 7.0, 60°C, mutant N91D); 21.1 mM for D-xylose (pH 7.0, 60°C, mutant N91D/D375G/V385A); 27.1 mM for D-xylose (pH 7.0, 60°C, mutant N91D/V144A)
kcat: 50.7 s-1 for D-xylose (pH 7.0, 60°C, mutant N91D); 61.65 s-1 for D-xylose (pH 7.0, 60°C, mutant N91D/D375G/V385A); 68.39 s-1 for D-xylose (pH 7.0, 60°C, mutant N91D/D375G); 116 s-1 for D-xylose (pH 7.0, 60°C, mutant N91D/K355A); 160.5 s-1 for D-xylose (pH 7.0, 60°C, mutant N91D/V144A)
kcat/KM: 2.92 mM-1 s-1 for D-xylose (pH 7.0, 60°C, mutant N91D/D375G/V385A); 3.35 mM-1 s-1 for D-xylose (pH 7.0, 60°C, mutant N91D); 5.87 mM-1 s-1 for D-xylose (pH 7.0, 60°C, mutant N91D/D375G); 5.92 mM-1 s-1 for D-xylose (pH 7.0, 60°C, mutant N91D/V144A); 9.8 mM-1 s-1 for D-xylose (pH 7.0, 60°C, mutant N91D/K355A)
Variants: N91D (site-directed mutagenesis); N91D/D375G (site-directed mutagenesis, the mutant shows increased activity but reduced thermostability compared to the wild-type enzyme); N91D/D375G/V385A (site-directed mutagenesis, the mutant shows increased activity but reduced thermostability compared to the wild-type enzyme); N91D/K355A (site-directed mutagenesis, the mutant shows increased activity but reduced thermostability compared to the wild-type enzyme); N91D/V144A (site-directed mutagenesis, the mutant shows increased activity but reduced thermostability compared to the wild-type enzyme)
pH optimum: 7 (assay at)
pH range: 5-9 (pH profiles of recombinant mutant enzymes, overview)
Temperature optimum: 60 °C (assay at)
Temperature range: 40-90 °C (temperature profiles of recombinant mutant enzymes, overview)
Thermal stability: 40-90 °C (thermostability of recombinant mutant enzymes, overview)
Cloning: expression of mutant enzymes in Escherichia coli strain BL21 (DE3)

Kim, S.; Yun, J.; Kim, S.; Seo, J.; Park, J. Production of xylitol from D-xylose and glucose with recombinant Corynebacterium glutamicum (2010), Enzyme Microb. Technol., 46, 366-371.
Organisms: no activity in Corynebacterium glutamicum, Scheffersomyces stipitis
Protein: gene XYL1 [Scheffersomyces stipitis]
Natural substrates and products: D-Xylose -> D-Xylulose [Scheffersomyces stipitis]
Specific activity: 0.6 µmol/min/mg (recombinant enzyme) [Scheffersomyces stipitis]
Cloning: gene XYL1, subcloning in Escherichia coli strain MC1061, functional expression in Corynebacterium glutamicum, ATCC13032. Biotransformation of xylose into xylitol appears to be influenced by xylose transport, which is in turn affected by the glucose concentration in the reaction medium [Scheffersomyces stipitis]

Bellissimi, E.; van Dijken, J.P.; Pronk, J.T.; van Maris, A.J. Effects of acetic acid on the kinetics of xylose fermentation by an engineered, xylose-isomerase-based Saccharomyces cerevisiae strain (2009), FEMS Yeast Res., 9, 358-364.
Organisms: Piromyces sp.
Protein: gene xylA
Variants: the overexpressing Saccharomyces cerevisiae strain RWB 218 shows sensitivity to inhibitor acetic acid, kinetics and stoichiometry, detailed overview. At pH 3.5 acetic acid had a strong and specific negative impact on xylose consumption rates, which, after glucose depletion, slowed down dramatically, leaving 50% of the xylose unused after 48 h of fermentation
Cloning: gene xylA, expression in Saccharomyces cerevisiae
Names used: XYLA

Nakata, T.; Miyafuji, H.; Saka, S. Ethanol production with ?-xylosidase, xylose isomerase, and Saccharomyces cerevisiae from the hydrolysate of Japanese beech after hot-compressed water treatment (2009), J. Wood Sci., 55, 289-294.
Organisms: Saccharomyces cerevisiae
Variants: establishing and optimization of ethanol production from hotcompressed water treatment of Japanese beech by bioconversion of D-xylose via xylose isomerase, production enhancement by process integration of saccharifi cation, isomerization, and fermentation, process schemes, overview

Rozanov, A.; Zagrebelnyc, S.; Beklemishchev, A. Cloning of Escherichia coli K12 xylose isomerase (glucose isomerase) and studying the enzymatic properties of its expression product (2009), Prikl. Biokhim. Mikrobiol., 45, 38-44.
Organisms: Escherichia coli K-12
Substrates and products: D-Xylose -> D-Xylulose; the recombinant enzyme catalyzes also the isomerization of D-glucose to D-fructose
Metals and ions: Co2+ (can only partially substitute for Mg2+); Mg2+ (preferred metal ion, activates by 15-20%)
pH optimum: 6.8 (recombinant enzyme)
Temperature optimum: 45 °C (recombinant enzyme)
Thermal stability: 45 °C (purified recombinant enzyme, rapid inactivation); 65 °C (purified recombinant enzyme, 1 h, complete inactivation)
Cloning: overexpression in Escherichia coli strain BL21(DE3) from vector pRAC
Purification: recombinant enzyme from Escherichia coli strain BL21(DE3) by one-step affinity chromatography to over 90% purity

Xu, W.; Shao, R.; Li, Y.; Yan, M.; Ouyang, P. Study on the substrate specificity of xylose isomerase N91D mutant from Thermus thermophilus HB8 by molecular simulation (2011), Adv. Mater. Res., 236-238, 968-973.
Organisms: Thermus thermophilus, Thermus thermophilus HB8 / ATCC 27634 / DSM 579
Substrates and products: D-Xylose -> D-Xylulose [Thermus thermophilus, Thermus thermophilus HB8 / ATCC 27634 / DSM 579]
Variants: N91D (the mutant shows increased substrate specificity for D-xylose compared to the wild type enzyme) [Thermus thermophilus]

Ravikumar, S.; Vikramathithan, J.; Srikumar, K. Purification and characterization of a novel thermostable xylose isomerase from Opuntia vulgaris Mill (2011), Appl. Biochem. Biotechnol., 164, 593-603.
Organisms: Opuntia ficus-indica, Opuntia vulgaris
Substrates and products: D-Glucose -> D-Fructose [Opuntia ficus-indica, Opuntia vulgaris]; D-Xylose -> D-Xylulose [Opuntia ficus-indica, Opuntia vulgaris]
Metals and ions: Co2+ (purified T90 isoform, 100% activity at 10 mM Mn2+ plus 1 mM Co2+) [Opuntia ficus-indica, Opuntia vulgaris]; Mn2+ (purified T90 isoform, 100% activity at 10 mM Mn2+ plus 1 mM Co2+) [Opuntia ficus-indica, Opuntia vulgaris]
KM: 46.4 mM for D-xylose (enzyme isoform T90, in 50 mM Tris-HCl, pH 7.5, containing 1 mM CoCl2, at 90°C) [Opuntia ficus-indica, Opuntia vulgaris]; 259.6 mM for D-glucose (enzyme isoform T90, in 50 mM Tris-HCl, pH 7.5, containing 1 mM CoCl2, at 90°C) [Opuntia ficus-indica, Opuntia vulgaris]
Specific activity: 6.78 µmol/min/mg (enzyme isoform T90 from homogenate with xylose as a substrate, in 50 mM Tris-HCl, pH 7.5, containing 1 mM CoCl2, at 90°C) [Opuntia ficus-indica, Opuntia vulgaris]; 266.4 µmol/min/mg (enzyme isoform T90 after 39.2fold purification with xylose as a substrate, in 50 mM Tris-HCl, pH 7.5, containing 1 mM CoCl2, at 90°C) [Opuntia ficus-indica, Opuntia vulgaris]
Subunits: monomer (1 * 66000, SDS-PAGE) [Opuntia ficus-indica, Opuntia vulgaris]
Molecular weight: 66000 Da (1 * 66000, SDS-PAGE) [Opuntia ficus-indica, Opuntia vulgaris]; 68000 Da (purified T90 isoform, gel filtration) [Opuntia ficus-indica, Opuntia vulgaris]; 71000 Da (purified T70 isoform, gel filtration) [Opuntia ficus-indica, Opuntia vulgaris]
pH optimum: 6-8 (purified T90 isoform) [Opuntia ficus-indica, Opuntia vulgaris]; 7.5 (purified T70 isoform) [Opuntia ficus-indica, Opuntia vulgaris]
pH range: 4-8.5 (the enzyme retains 60% of its activity even at pH 4.5) [Opuntia ficus-indica, Opuntia vulgaris]
Temperature optimum: 70 °C (purified T70 isoform) [Opuntia ficus-indica, Opuntia vulgaris]; 90 °C (purified T90 isoform) [Opuntia ficus-indica, Opuntia vulgaris]
Temperature range: 7.5 °C (the purified T90 isoform at pH 7.5 exhibits a preference to yield the forward isomerization reaction) [Opuntia ficus-indica, Opuntia vulgaris]
pH stability: 5.5-8.5 (the enzyme exhibits a broad range (5.5-8.5) of pH stability but denatures readily at pH values below 4.0) [Opuntia ficus-indica, Opuntia vulgaris]
Thermal stability: 90 °C (the melting temperature of the native enzyme isoform T90 is at 90°C) [Opuntia ficus-indica, Opuntia vulgaris]
Purification: ammonium sulfate precipitation, Dowex-1 anion exchange column chromatography, and Sephadex G-100 gel filtration [Opuntia ficus-indica, Opuntia vulgaris]
Application: food industry (thermophilic xylose isomerase from Opuntia vulgaris can serve as a good alternate source of enzyme for use in the production of high fructose corn syrup) [Opuntia ficus-indica, Opuntia vulgaris]
Names used: D-xylose ketol-isomerase [Opuntia ficus-indica, Opuntia vulgaris]; xylose isomerase (xylose isomerase exhibits two temperature stable isoforms having optimal activity at temperatures 70°C (T70) and 90°C (T90), respectively) [Opuntia ficus-indica, Opuntia vulgaris]

Sapunova, L.; Tamkovich, I.; Lobanok, A. Some aspects of xylose isomerase constitutive biosynthesis in Arthrobacter nicotianae (2010), Appl. Biochem. Microbiol., 46, 400-404.
Organisms: Glutamicibacter nicotianae, Glutamicibacter nicotianae BIM V-5
Substrates and products: D-Glucose -> D-Fructose [Glutamicibacter nicotianae, Glutamicibacter nicotianae BIM V-5]; D-Xylose -> D-Xylulose [Glutamicibacter nicotianae, Glutamicibacter nicotianae BIM V-5]
Expression: down-regulated (xylulose at a concentration of 0.005% (w/v) almost completely represses the xylose isomerase synthesis in Arthrobacter nicotianae) [Glutamicibacter nicotianae]
Application: food industry (xylose isomerase is widely used for production of glucose fructose syrup, a natural sweetener in dietary and preventive nutrition) [Glutamicibacter nicotianae]
Names used: D-Xylose ketoisomerase [Glutamicibacter nicotianae]

Ha, S.J.; Kim, S.R.; Choi, J.H.; Park, M.S.; Jin, Y.S. Xylitol does not inhibit xylose fermentation by engineered Saccharomyces cerevisiae expressing xylA as severely as it inhibits xylose isomerase reaction in vitro (2011), Appl. Microbiol. Biotechnol., 92, 77-84.
Organisms: Bacteroides stercoris, Bacteroides stercoris HJ-15
Substrates and products: D-Xylose -> D-Xylulose [Bacteroides stercoris, Bacteroides stercoris HJ-15]
Inhibitors (-): xylitol (inhibits in vitro xylose isomerase activity severely and competitively) [Bacteroides stercoris]
Ki: 5.1 mM for xylitol (in 100 mM Tris-HCl buffer (pH 7.5), 10 mM MgCl2, at 30°C) [Bacteroides stercoris]
KM: 54.03 mM for D-xylose (in 100 mM Tris-HCl buffer (pH 7.5), 10 mM MgCl2, at 30°C) [Bacteroides stercoris]
Cloning: expressed in Saccharomyces cerevisiae [Bacteroides stercoris]

Fan, L.; Zhang, Y.; Qu, W.; Wang, J.; Shao, W. Cloning and analysis of the xylAB operon and characterization of xylose isomerase from Thermoanaerobacter ethanolicus (2011), Biotechnol. Lett., 33, 593-598.
Organisms: Thermoanaerobacter ethanolicus, Thermoanaerobacter ethanolicus JW200 (ATCC 31550)
Protein: xylA (D2DK62) [Thermoanaerobacter ethanolicus, Thermoanaerobacter ethanolicus JW200 (ATCC 31550)]
Substrates and products: D-Xylose -> D-Xylulose [Thermoanaerobacter ethanolicus, Thermoanaerobacter ethanolicus JW200 (ATCC 31550)]
Metals and ions: Co2+ (D-xylose and D-glucose isomerase activities of XylA are enhanced by Co2+. When 1 mM Co2+ and 10 mM Mg2+ are added together, the activity of XylA is increased by about 10% compared to 1 mM Co2+ only) [Thermoanaerobacter ethanolicus]; Mg2+ (D-xylose and D-glucose isomerase activities of XylA are enhanced by Mg2+) [Thermoanaerobacter ethanolicus]; Mn2+ (D-xylose isomerase activity of XylA is enhanced by Mn2+) [Thermoanaerobacter ethanolicus]
Inhibitors (-): Ca2+ (less than 10% residual activity for D-xylose and D-glucose isomerase activities of XylA at 1 mM Zn2+) [Thermoanaerobacter ethanolicus]; Cu2+ (complete inhibition of D-xylose and D-glucose isomerase activities of XylA at 1 mM Cu2+) [Thermoanaerobacter ethanolicus]; EDTA (less than 10% residual activity for D-xylose and D-glucose isomerase activities of XylA at 1 mM Zn2+) [Thermoanaerobacter ethanolicus]; Zn2+ (less than 10% residual activity for D-glucose isomerase activity and about 10% residual activity for D-xylose activity of XylA at 1 mM Zn2+) [Thermoanaerobacter ethanolicus]
KM: 11 mM for D-xylose (at 80°C in 100 mM MOPS buffer, pH 7.0) [Thermoanaerobacter ethanolicus]
Specific activity: 3 µmol/min/mg (crude extract, at pH 7.0 and 85°C) [Thermoanaerobacter ethanolicus]; 17 µmol/min/mg (after 6fold purification, at pH 7.0 and 85°C) [Thermoanaerobacter ethanolicus]
Function: metabolism (D-xylose isomerase is essential for xylose catabolism) [Thermoanaerobacter ethanolicus]
Subunits: x * 50000, SDS-PAGE [Thermoanaerobacter ethanolicus]
Molecular weight: 50000 Da (x * 50000, SDS-PAGE) [Thermoanaerobacter ethanolicus]
pH optimum: 7 [Thermoanaerobacter ethanolicus]
pH range: 6.5-8 [Thermoanaerobacter ethanolicus]
Temperature optimum: 85 °C [Thermoanaerobacter ethanolicus]
Temperature range: 60-95 °C [Thermoanaerobacter ethanolicus]
pH stability: 5.5-10 (the enzyme is stable for 1 h from pH 5.5 to 10.0 at 60°C) [Thermoanaerobacter ethanolicus]
Thermal stability: 85 °C (the enzyme has a half-life of 1 h at 85°C) [Thermoanaerobacter ethanolicus]
Cloning: expressed in Escherichia coli DH10B cells [Thermoanaerobacter ethanolicus]
Purification: heat treatment and DEAE-Sepharose column chromatography [Thermoanaerobacter ethanolicus]
Names used: XYLA [Thermoanaerobacter ethanolicus]

Harris, J.M.; Epting, K.L.; Kelly, R.M. N-terminal fusion of a hyperthermophilic chitin-binding domain to xylose isomerase from Thermotoga neapolitana enhances kinetics and thermostability of both free and immobilized enzymes (2010), Biotechnol. Prog., 26, 993-1000.
Organisms: Thermotoga neapolitana, Thermotoga neapolitana 5068
Natural substrates and products: D-Xylose -> D-Xylulose [Thermotoga neapolitana, Thermotoga neapolitana 5068]
Substrates and products: D-Glucose -> D-Fructose [Thermotoga neapolitana, Thermotoga neapolitana 5068]
Metals and ions: Co2+ (required for thermostability) [Thermotoga neapolitana]; Mn2+ (required for thermostability) [Thermotoga neapolitana]
KM: 65.2 mM for D-glucose (soluble wild type enzyme, at 80°C, pH 7.0) [Thermotoga neapolitana]; 88.5 mM for D-glucose (soluble wild type enzyme, at 90°C, pH 7.0) [Thermotoga neapolitana]; 121.5 mM for D-glucose (immobilized CBD-TNX fusion protein, at 80°C, pH 7.0) [Thermotoga neapolitana]; 148.9 mM for D-glucose (immobilized CBD-TNX fusion protein, at 90°C, pH 7.0) [Thermotoga neapolitana]; 157.8 mM for D-glucose (unbound CBD-TNX fusion protein, at 80°C, pH 7.0) [Thermotoga neapolitana]; 536.1 mM for D-glucose (unbound CBD-TNX fusion protein, at 90°C, pH 7.0) [Thermotoga neapolitana]
kcat: 16.2 s-1 for D-glucose (soluble wild type enzyme, at 80°C, pH 7.0) [Thermotoga neapolitana]; 19 s-1 for D-glucose (soluble wild type enzyme, at 90°C, pH 7.0) [Thermotoga neapolitana]; 63.3 s-1 for D-glucose (unbound CBD-TNX fusion protein, at 80°C, pH 7.0) [Thermotoga neapolitana]; 96.3 s-1 for D-glucose (immobilized CBD-TNX fusion protein, at 80°C, pH 7.0) [Thermotoga neapolitana]; 116 s-1 for D-glucose (immobilized CBD-TNX fusion protein, at 90°C, pH 7.0) [Thermotoga neapolitana]; 172.6 s-1 for D-glucose (unbound CBD-TNX fusion protein, at 90°C, pH 7.0) [Thermotoga neapolitana]
kcat/KM: 0.22 mM-1 s-1 for D-glucose (soluble wild type enzyme, at 90°C, pH 7.0) [Thermotoga neapolitana]; 0.25 mM-1 s-1 for D-glucose (soluble wild type enzyme, at 80°C, pH 7.0) [Thermotoga neapolitana]; 0.32 mM-1 s-1 for D-glucose (unbound CBD-TNX fusion protein, at 90°C, pH 7.0) [Thermotoga neapolitana]; 0.4 mM-1 s-1 for D-glucose (unbound CBD-TNX fusion protein, at 80°C, pH 7.0) [Thermotoga neapolitana]; 0.78 mM-1 s-1 for D-glucose (immobilized CBD-TNX fusion protein, at 90°C, pH 7.0) [Thermotoga neapolitana]; 0.79 mM-1 s-1 for D-glucose (immobilized CBD-TNX fusion protein, at 80°C, pH 7.0) [Thermotoga neapolitana]
Thermal stability: 97-112 °C (chitin-binding domain-D-xylose isomerase fusion protein (CBD-TNXI) bound to chitin has a half-life approximately 3times longer than the soluble wild type xylose isomerase (19.9 h vs. 6.8 h, respectively). The unbound soluble CBD-TNXI has a significantly longer half-life (56.5 h) than the immobilized enzyme. TNXI-apo enzyme melts at 97.5°C, while transitions at 100°C and 112°C are observed in the presence of Co2+ (0.5 mM) and Mn2+ (5.0 mM). The apo version of the immobilized enzyme melts at 104°C, with transitions at 87°C and 110°C for the halo enzyme) [Thermotoga neapolitana]
Cloning: expressed in Escherichia coli BL21(DE3) cells [Thermotoga neapolitana]
Purification: heat treatment, DEAE-Sepharose column chromatography and Q-Sepharose column chromatography [Thermotoga neapolitana]
Names used: XYLA [Thermotoga neapolitana]

Umemoto, Y.; Shibata, T.; Araki, T. D-Xylose isomerase from a marine bacterium, Vibrio sp. strain XY-214, and D-xylulose production from beta-1,3-xylan (2012), Mar. Biotechnol., 14, 10-20.
Organisms: Vibrio sp., Vibrio sp. XY-214
Protein: xylA (C7G532) [Vibrio sp., Vibrio sp. XY-214]
Substrates and products: D-Glucose -> D-Fructose [Vibrio sp., Vibrio sp. XY-214]; D-Xylose -> D-Xylulose [Vibrio sp., Vibrio sp. XY-214]
Metals and ions: Co2+ (59% activity compared to Mn2+) [Vibrio sp.]; Mg2+ (recombinant XylA requires the addition of Mg2+ for optimum activity (100%)) [Vibrio sp.]; Mn2+ (41% activity compared to Mn2+) [Vibrio sp.]; addition of Ca2+, Zn2+, Fe2+, or Cu2+ is not effective [Vibrio sp.]
KM: 7.93 mM for D-xylose (in 50 mM sodium phosphate buffer (pH 7.5), at 40°C) [Vibrio sp.]; 187 mM for D-glucose (in 50 mM sodium phosphate buffer (pH 7.5), at 40°C) [Vibrio sp.]
kcat: 4.54 s-1 for D-glucose (in 50 mM sodium phosphate buffer (pH 7.5), at 40°C) [Vibrio sp.]; 47 s-1 for D-xylose (in 50 mM sodium phosphate buffer (pH 7.5), at 40°C) [Vibrio sp.]
kcat/KM: 0.024 mM-1 s-1 for D-glucose (in 50 mM sodium phosphate buffer (pH 7.5), at 40°C) [Vibrio sp.]; 5.93 mM-1 s-1 for D-xylose (in 50 mM sodium phosphate buffer (pH 7.5), at 40°C) [Vibrio sp.]
Subunits: homotetramer (4 * 48000, SDS-PAGE) [Vibrio sp.]; homotetramer (4 * 49264, calculated from amino acid sequence) [Vibrio sp.]
Molecular weight: 48000 Da (4 * 48000, SDS-PAGE) [Vibrio sp.]; 49264 Da (4 * 49264, calculated from amino acid sequence) [Vibrio sp.]; 190000 Da (gel filtration) [Vibrio sp.]
pH optimum: 7.5 [Vibrio sp.]
pH range: 6-11 [Vibrio sp.]
Temperature optimum: 60 °C [Vibrio sp.]
Temperature range: 30-65 °C [Vibrio sp.]
Thermal stability: 50-70 °C (the enzyme is stable up to 50°C for 20 min. However, only 34% of the maximal activity is observed after preincubation at 60°C for 20 min, and no activity is observed after preincubation at 70°C for 20 min) [Vibrio sp.]
Cloning: expressed in Escherichia coli BL21(DE3) cells [Vibrio sp.]
Purification: HiTrap Ni-chelating column chromatography [Vibrio sp.]
Application: synthesis (the combination of TxyA, XloA, and XylA is useful tool for the D-xylulose production from beta-1,3-xylan) [Vibrio sp.]
Names used: XYLA [Vibrio sp.]

Ravikumar, S.; Shyamala, S.; Muthuraman, P.; Srikumar, K. Isolation, purification, and characterization of thermophilic T80 isoenzyme of xylose isomerase from the xerophyte Cereus pterogonus (2011), Prep. Biochem. Biotechnol., 41, 122-137.
Organisms: Deamia testudo
Substrates and products: D-Glucose -> D-Fructose
Metals and ions: Co2+ (the presence of Co2+ is associated with isozyme T80); Mn2+ (the presence of Mn2+ is associated with isozyme T80)
Subunits: x * 68000, SDS-PAGE
Molecular weight: 68000 Da (x * 68000, SDS-PAGE)
Thermal stability: 80 °C (the melting temperature at xylose isomerase isoform T80 is at about 80°C)
Purification: ammonium sulfate precipitation, Dowex-1 column chromatography, and Sephadex G-100 gel filtration
Application: food industry (xylose isomerase isozyme T80 serves as potential alternate catalytic converter of glucose in the production of high-fructose corn syrup for the sweetener industry and for ethanol production)
Names used: T80 xylose isomerase (a thermostable isozyme)

Kovalevsky, A.Y.; Hanson, L.; Fisher, S.Z.; Mustyakimov, M.; Mason, S.A.; Forsyth, V.T.; Blakeley, M.P.; Keen, D.A.; Wagner, T.; Carrell, H.L.; Katz, A.K.; Glusker, J.P.; Langan, P. Metal ion roles and the movement of hydrogen during reaction catalyzed by D-xylose isomerase: a joint x-ray and neutron diffraction study (2010), Structure, 18, 688-699.
Organisms: Streptomyces rubiginosus
Protein: xylA (P24300)
Natural substrates and products: D-Xylose <=> D-Xylulose
Substrates and products: alpha-D-glucose <=> alpha-D-fructose
Metals and ions: Co2+ (activates); Fe2+ (activates); Mg2+ (activates); Mn2+ (activates)
Inhibitors (-): Al3+; Ba2+; Ca2+; Cd2+; Cu2+; Fe3+; Hg2+; Ni2+; Pb2+; Sr2+
Subunits: homotetramer (x-ray crystallography)
Names used: D-xylose isomerase